Organism: Homo sapiens

Complexes listed under this subunit:
[this subunit] x2 [PDB; PDB:2ooa, PDB:9fqj, PDB:8vw5, PDB:3vgo, PDB:8vw4, PDB:2do6]

Subunit: CBLB